Pathway figure: A model of miR160- and miR165/166-regulated pathways contributing to SE induction
Paper: miR160 and miR166/165 Contribute to the LEC2-Mediated Auxin Response Involved in the Somatic Embryogenesis Induction in Arabidopsis. Anna M. Wójcik, et al. Front Plant Sci. 2017;8:2024. PMC5732185, F8

Caption: A model of miR160- and miR165/166-regulated pathways contributing to SE induction. ARF10/ARF16 and PHB/PHV that are repressed by miR160 and miR165/166, respectively, are postulated to positively regulate LEC2, thus controlling SE induction via the up-regulation of YUC genes (YUC1,4, and 10) and the activation of the auxin biosynthesis pathway. As a consequence of IAA accumulation, the auxin-responsive genes that are involved in SE induction are triggered. The targets of miR160 and miR165/166 appear to interact via a negative feedback loop as PHB/PHV seems to positively control their repressors, ARF10/ARF16. Besides controlling the auxin response, ARF10/ARF16 might also contribute to SE induction by impacting the signaling pathways of other hormones including ABA and/or cytokines. The role of ARF17 in SE induction appears to be unrelated to the LEC2-mediated pathway. Further analyses are required to validate the assumed intra- and inter-specific regulatory interactions, which are indicated with dashed lines and to identify any other genetic components that are involved and are marked with a question mark.
